Organism: Bacillus velezensis (strain DSM 23117 / BGSC 10A6 / LMG 26770 / FZB42) (Bacillus amyloliquefaciens subsp. plantarum)

Sub-pathway: L-threonine from L-aspartate
Step 4 of 5: Homoserine kinase, gene thrB (RBAM_029350), UniProt A7Z8E0, EC 2.7.1.39
  L-homoserine + ATP = O-phospho-L-homoserine + ADP + H(+) [RHEA:13985]
  Location: Cytoplasm
  Function: Catalyzes the ATP-dependent phosphorylation of L-homoserine to L-homoserine phosphate.
  Evidence for the pathway: by sequence model

Pathway: L-threonine biosynthesis (amino-acid biosynthesis) in Bacillus velezensis (strain DSM 23117 / BGSC 10A6 / LMG 26770 / FZB42) (Bacillus amyloliquefaciens subsp. plantarum).
